Vmn1r193 (MGI:MGI:2159695)
GO-CAM causal activity model. Organism: Mus musculus.

Annotated activities:
- Vmn1r193 acts causally upstream of or within response to pheromone [sequence similarity: PMID 11802169]
- Vmn1r193 has pheromone binding [sequence similarity: PMID 11802169]
- Vmn1r193 has pheromone receptor activity [sequence similarity: PMID 11802169]
Other statements:
- Vmn1r193 (located in plasma membrane) [sequence similarity: PMID 11802169]